Pathway: acetyl-CoA biosynthesis
Organism: Vibrio campbellii (strain ATCC BAA-1116)

Class: Metabolic intermediate biosynthesis

Sub-pathway: acetyl-CoA from acetate
Step 1 of 2: Acetate kinase, gene ackA (VIBHAR_02942), UniProt A7MVE1, EC 2.7.2.1
  acetate + ATP = acetyl phosphate + ADP [RHEA:11352]
  Cofactors: Mg(2+), Mn(2+)
  Location: Cytoplasm
  Evidence for the pathway: by sequence model
